Left side:
- octadecanoyl-[ACP]: GENERIC:9656; reactive part O-(S-octadecanoylpantetheine-4'-phosphoryl)-L-serine residue (CHEBI:78495)
- H2O [water]: CHEBI:15377; formula H2O, charge 0; SMILES O
Right side:
- octadecanoate: CHEBI:25629; formula C18H35O2, charge -1; SMILES CCCCCCCCCCCCCCCCCC(=O)[O-]
- holo-[ACP]: GENERIC:9685; reactive part O-(pantetheine-4'-phosphoryl)-L-serine residue (CHEBI:64479)
- H(+) [hydron]: CHEBI:15378; formula H, charge 1; SMILES [H+]
Reaction SMILES (left to right): *N[C@@H](COP(=O)([O-])OCC(C)(C)[C@@H](O)C(=O)NCCC(=O)NCCSC(=O)CCCCCCCCCCCCCCCCC)C(*)=O.[H]O[H]>>CCCCCCCCCCCCCCCCCC(=O)[O-].*N[C@@H](COP(=O)([O-])OCC(C)(C)[C@@H](O)C(=O)NCCC(=O)NCCS)C(*)=O.[H+]
Status: approved, chemically balanced.

Enzymes curated in Swiss-Prot (4 proteins, 4 organisms):
- Homo sapiens (Human): FASN, Fatty acid synthase (P49327; physiological direction left-to-right; experimental; PMID:15507492, PMID:7567999, PMID:8962082)
- Bos taurus (Bovine): FASN, Fatty acid synthase (Q71SP7; physiological direction left-to-right; by similarity)
- Gallus gallus (Chicken): FASN, Fatty acid synthase (P12276; physiological direction left-to-right; curator inference; PMID:2681189)
- Rattus norvegicus (Rat): Fasn, Fatty acid synthase (P12785; physiological direction left-to-right; by similarity)

Literature: PMID:7567999, PMID:15507492, PMID:8962082

These participants make up RHEA:63204: octadecanoyl-[ACP] + H2O = octadecanoate + holo-[ACP] + H(+)
Gene Ontology function: GO:0016297 fatty acyl-[ACP] hydrolase activity
Specific form of: a fatty acyl-[ACP] + H2O = a fatty acid + holo-[ACP] + H(+) (RHEA:44596)
